Glycine and Serine Metabolism in Escherichia coli O139:H28 str. E24377A
Subsystem of iEcE24377_1341, a genome-scale metabolic model of Escherichia coli O139:H28 str. E24377A. It holds 14 reactions and 14 genes.

1. D-serine dehydrogenase (DSERDHr)
   Nicotinamide adenine dinucleotide phosphate + D-Serine <-> 2-Aminomalonate semialdehyde + H+ + Nicotinamide adenine dinucleotide phosphate - reduced  (cytosol)
   Genes: EcE24377A_1748
   Rhea 30107, 30109; MetaNetX MNXR97797

2. L-serine dehydrogenase (LSERDHr), EC 1.1.1.276
   Nicotinamide adenine dinucleotide phosphate + L-Serine <-> 2-Aminomalonate semialdehyde + H+ + Nicotinamide adenine dinucleotide phosphate - reduced  (cytosol)
   Genes: EcE24377A_1748
   Rhea 21596, 21599; KEGG R06126; MetaNetX MNXR101242

3. Glycerate kinase (GLYCK2), EC 2.7.1.31, 2.7.1.165
   ATP + (R)-Glycerate -> D-Glycerate 2-phosphate + ADP + H+  (cytosol)
   Genes: garK [EcE24377A_3602]
   Rhea 27380, 27378; KEGG R08572; MetaNetX MNXR100329

4. N-methyltryptophan oxidase (MTRPOX), EC 1.5.3.2
   N-Methyltryptophan + H2O + O2 -> Formaldehyde + Hydrogen peroxide + L-Tryptophan  (cytosol)
   Genes: solA [EcE24377A_1182]
   Rhea 28009, 28008; MetaNetX MNXR101761

5. Phosphoglycerate dehydrogenase (PGCD), EC 1.1.1.95
   3-Phospho-D-glycerate + Nicotinamide adenine dinucleotide -> 3-Phosphohydroxypyruvate + H+ + Nicotinamide adenine dinucleotide - reduced  (cytosol)
   Genes: serA [EcE24377A_3240]
   Rhea 12644, 12643; KEGG R01513; MetaNetX MNXR102527

6. Phosphoserine transaminase (PSERT), EC 2.6.1.52
   3-Phosphohydroxypyruvate + L-Glutamate -> 2-Oxoglutarate + O-Phospho-L-serine  (cytosol)
   Genes: serC [EcE24377A_1004]
   Rhea 14331, 14329; KEGG R04173; MetaNetX MNXR103225

7. Phosphoserine phosphatase (L-serine) (PSP_L), EC 3.1.3.3
   H2O + O-Phospho-L-serine -> Phosphate + L-Serine  (cytosol)
   Genes: serB [EcE24377A_4987]
   Rhea 21208, 21211; KEGG R00582; MetaNetX MNXR103260

8. Glycine hydroxymethyltransferase, reversible (GHMT2r), EC 2.1.2.1
   L-Serine + 5,6,7,8-Tetrahydrofolate <-> Glycine + H2O + 5,10-Methylenetetrahydrofolate  (cytosol)
   Genes: glyA [EcE24377A_2836]
   Rhea 15481, 15483; KEGG R00945; MetaNetX MNXR100142

9. Glycine C-acetyltransferase (GLYAT), EC 2.3.1.29, 2.3.1.37
   Acetyl-CoA + Glycine <-> L-2-Amino-3-oxobutanoate + Coenzyme A  (cytosol)
   Genes: kbl [EcE24377A_4121]
   Rhea 20736, 20737; KEGG R00371; MetaNetX MNXR100313

10. L-serine deaminase (SERD_L), EC 4.3.1.15, 4.3.1.19, 4.3.1.17
   L-Serine -> Ammonium + Pyruvate  (cytosol)
   Genes: tdcG [EcE24377A_3586] or sdaA [EcE24377A_2042] or sdaA [EcE24377A_2042] or tnaA [EcE24377A_4217]
   Rhea 19170, 19169; KEGG R00220, R00223; MetaNetX MNXR104339

11. Phospho-L-serine phosphatase (periplasmic) (PSP_Lpp), EC 3.1.3.3
   H2O + O-Phospho-L-serine -> Phosphate + L-Serine  (periplasm)
   Genes: aphA [EcE24377A_4607]
   Rhea 21208, 21211; KEGG R00582; MetaNetX MNXR103260

12. Sarcosine oxidase (SARCOX), EC 1.5.3.1
   H2O + O2 + Sarcosine -> Formaldehyde + Glycine + Hydrogen peroxide  (cytosol)
   Genes: solA [EcE24377A_1182]
   Rhea 13315, 13314; KEGG R00610; MetaNetX MNXR104272

13. D-serine deaminase (SERD_D), EC 4.3.1.18
   D-Serine -> Ammonium + Pyruvate  (cytosol)
   Genes: dsdA [EcE24377A_2652]
   Rhea 13980, 13979; KEGG R00221; MetaNetX MNXR104338

14. L-threonine dehydrogenase (THRD), EC 1.1.1.103
   Nicotinamide adenine dinucleotide + L-Threonine -> L-2-Amino-3-oxobutanoate + H+ + Nicotinamide adenine dinucleotide - reduced  (cytosol)
   Genes: tdh [EcE24377A_4120]
   Rhea 13161, 13164; KEGG R01465; MetaNetX MNXR103402

Genes: EcE24377A_1748, glyA, kbl, garK, solA, serA, serC, serB, aphA, dsdA, tdcG, sdaA, tnaA, tdh